Pathway figure: A pro-adhesive PPARGamma-mediated chemokine receptor switch, CCR2→CX3CR1, in atherosclerosis
Paper: An Oxidized Lipid—PPARγ--Chemokine Pathway in the Regulation of Macrophage:Vascular Smooth Muscle Cell Adhesion. Jana Barlic, et al. Trends Cardiovasc Med. ;17(8):269-274. PMC2149843, Figure 1
Candidate Homo sapiens genes, from OCR of the figure and alias matching: CX3CR1, CCR2, CX3CL1

Caption: A pro-adhesive PPARγ-mediated chemokine receptor switch, CCR2→CX3CR1, in atherosclerosis. LDL diffuses from the blood into the vascular intima, where it undergoes oxidative modifications forming randomly distributed extracellular pools of oxLDL and its stable linoleic acid metabolites. Circulating blood monocytes expressing both CCR2 and CX3CR1 invade inflamed arteries in response to pro-inflammatory cytokines and chemoattractants produced by vascular endothelium through a multi-step process that includes selectin-mediated rolling, integrin-firm arrest, spreading and diapedesis. After entering the subendothelial space, the atheromatous microenvironment rich in oxLDL stimulates monocyte differentiation into foamy macrophages that are the predominant cell population in early atherosclerotic lesions. Furthermore, ingestion of oxLDL by monocytes activates the transcription factor PPARγ, which not only participates in maturation of monocytes to macrophages, but also promotes simultaneous downregulation of CCR2 and upregulation of the adhesion chemokine receptor CX3CR1 expression, thus promoting cessation of macrophage migration, and their capture and retention in the plaque. Furthermore, since CX3CR1 and its ligand CX3CL1 are expressed by various cell types in lesions, this pro-adhesive CCR2→CX3CR1 switch may support formation of numerous heterotypic and homotypic intercellular interactions maintained by a pro-atherogenic CX3CL1-CX3CR1 axis that may contribute towards organization of cells in plaque. Mo, monocyte; Mϕ, foamy macrophage; oxLDL, oxidized LDL; SMC, smooth muscle cell.
